Organism: Homo sapiens

Complexes listed under this subunit:
1. MST1 x2, [this subunit] x2 [PDB; PDB:4qt8]

Subunit: MST1R